Reaction: UDP-2-acetamido-3-amino-2,3-dideoxy-alpha-D-glucuronate (MNXM1100297) + acetyl-CoA (MNXM1104266) = H(+) (MNXM1) + UDP-2,3-diacetamido-2,3-dideoxy-alpha-D-glucuronate (MNXM5974) + CoA (MNXM727276)
Mass and charge balanced.

The same reaction in each source database:
- KEGG: Acetyl-CoA + UDP-2-acetamido-3-amino-2,3-dideoxy-alpha-D-glucuronate <=> CoA + UDP-2,3-diacetamido-2,3-dideoxy-alpha-D-glucuronate
- MetaCyc: UDP-2-acetamido-3-amino-2,3-dideoxy-alpha-D-glucuronate + acetyl-CoA => UDP-2,3-diacetamido-2,3-dideoxy-alpha-D-glucuronate + coenzyme A + H+
- Rhea: UDP-2-acetamido-3-amino-2,3-dideoxy-alpha-D-glucuronate + acetyl-CoA = UDP-2,3-diacetamido-2,3-dideoxy-alpha-D-glucuronate + CoA + H(+)
- ModelSEED: Acetyl-CoA + UDP-2-acetamido-3-amino-2,3-dideoxy-alpha-D-glucuronate = CoA + H+ + UDP-2,3-diacetamido-2,3-dideoxy-alpha-D-glucuronate

Names: acetyl-CoA:UDP-2-acetamido-3-amino-2,3-dideoxy-alpha-D-glucuronate 3-N-acetyltransferase; UDP-2-acetamido-3-amino-2,3-dideoxy-glucuronate N-acetyltransferase
EC numbers: 2.3.1.201 (UDP-2-acetamido-3-amino-2,3-dideoxy-glucuronate N-acetyltransferase)
Source identifiers: KEGG R10100, MetaCyc RXN-13589, Rhea 33587, ModelSEED rxn40004
MetaNetX MNXR113475
